MNXR170559: NAD+:glycine ADP-D-ribosyltransferase (sulfide-adding)

Reaction: hydrogen sulfide + glycine + NAD(+) = H(+) + nicotinamide + ADP-5-ethyl-4-methylthiazole-2-carboxylate + 3 H2O
Mass and charge balanced.
Compounds:
- hydrogen sulfide (MNXM1366460; chebi:29919), HS, charge -1, SMILES [H][S-]
- glycine (MNXM29; chebi:57305), C2H5NO2, charge 0, SMILES [NH3+]CC(=O)[O-]
- NAD(+) (MNXM8; chebi:57540), C21H26N7O14P2, charge -1, SMILES NC(=O)C1=CC=C[N+]([C@@H]2O[C@H](COP(=O)([O-])OP(=O)([O-])OC[C@H]3O[C@@H](N4C=NC5=C4N=CN=C5N)[C@H](O)[C@@H]3O)[C@@H](O)[C@H]2O)=C1
- H(+) (MNXM1; mnx:PROTON), H, charge 1, SMILES [H+]
- nicotinamide (MNXM216; chebi:17154), C6H6N2O, charge 0, SMILES NC(=O)C1=CC=CN=C1
- ADP-5-ethyl-4-methylthiazole-2-carboxylate (MNXM722955; chebi:139151), C17H19N6O12P2S, charge -3, SMILES CC1=C(CCOP(=O)([O-])OP(=O)([O-])OC[C@H]2O[C@@H](N3C=NC4=C3N=CN=C4N)[C@H](O)[C@@H]2O)SC(C(=O)[O-])=N1
- H2O (WATER; mnx:WATER), H2O, charge 0, SMILES [H]O[H]
EC numbers: 2.4.2.59 (sulfide-dependent adenosine diphosphate thiazole synthase)

The same reaction in each source database:
- KEGG R12026 (NAD+:glycine ADP-D-ribosyltransferase (sulfide-adding)): NAD+ + Glycine + Hydrogen sulfide <=> Nicotinamide + ADP-5-ethyl-4-methylthiazole-2-carboxylate + 3 H2O
- MetaCyc RXN-19351: NAD+ + glycine + hydrogen sulfide => nicotinamide + ADP-5-ethyl-4-methylthiazole-2-carboxylate + 3 H2O + 2 H+
- Rhea 55704: hydrogen sulfide + glycine + NAD(+) = ADP-5-ethyl-4-methylthiazole-2-carboxylate + nicotinamide + 3 H2O + H(+)
- ModelSEED rxn45535: NAD + Glycine + H2S = 3 H2O + H+ + Nicotinamide + 2-carboxylate-4-methyl-5-beta-(ethyl adenosine 5-diphosphate) thiazole
